SOD1: pathway-derived functional interactions
Reactome functional interaction network. Organism: Homo sapiens.

SOD1 is acted on by [expression control] EGR1, GTF2B, JUN, NFIC, NFKB1, SP1, TFAP2A, WT1.
SOD1 is functionally linked, without direction, to [same complex, shared input] CCS.
SOD1 is functionally linked, without direction, to [same complex] CAT.
SOD1 is functionally linked, without direction, to [same reaction] MAPK3.